Automatic matches of the figure's words to Homo sapiens gene names (unchecked): TLR4, LRP5, LRP6, SIRT1, MYD88, APC, CTNNB1

Caption: Wnt/β-catenin and NF-κB signaling pathways. Wnt/β-catenin signaling pathway: When Wnt ligands bind to the Frizzled receptor on the membrane of astrocytes, they activate DSH (Disheveled) protein, initiating downstream signaling. DSH inhibits GSK-3β (glycogen synthase kinase-3β) activity, preventing β-catenin phosphorylation. This leads to the accumulation of β-catenin in the cytoplasm, allowing it to translocate to the nucleus, where it binds to transcription factors such as TCF/LEF, regulating gene expression and interfering with CSF circulation and absorption, which contributes to hydrocephalus. Additionally, activated DSH can activate Rac, which further activates the JNK signaling pathway, affecting CSF homeostasis. NF-κB signaling pathway: TNF-α binds to the TNFR1 receptor, directly activating NF-κB signaling; TLR4 recognizes endogenous or exogenous ligands, activating NF-κB through the MyD88-dependent pathway. AMPK activation, caused by cellular energy imbalance, stimulates SIRT1, which subsequently activates NF-κB signaling. IKK2 activation can also trigger NF-κB signaling. Activated NF-κB regulates downstream PI3K/AKT signaling, upregulating TNF-α, forming a positive feedback loop that exacerbates inflammation and further contributes to hydrocephalus development
Paper: Genetic and molecular mechanisms of hydrocephalus. Xuehai Deng, et al. Front Mol Neurosci. 2024;17(NA). PMC11746911, F3
Pathway figure: Wnt/Beta-catenin and NFKB signaling pathways
